MNXR131059: alpha-L-fucosidase

Reaction: alpha-L-fucose (MNXM1364298) + 4-methylumbelliferone (MNXM3866) = 4-Methylumbelliferyl-alpha-L-fucopyranoside (MNXM166433) + H2O (WATER)
Mass and charge balanced.
Compounds:
- alpha-L-fucose (MNXM1364298; chebi:42548), C6H12O5, charge 0, SMILES C[C@@H]1O[C@@H](O)[C@@H](O)[C@H](O)[C@@H]1O
- 4-methylumbelliferone (MNXM3866; chebi:17224), C10H8O3, charge 0, SMILES CC1=CC(=O)OC2=C1C=CC(O)=C2
- 4-Methylumbelliferyl-alpha-L-fucopyranoside (MNXM166433; sabiorkM:27341), C16H18O7, charge 0, SMILES CC1=CC(=O)OC2=C1C=CC(O[C@@H]1O[C@@H](C)[C@@H](O)[C@@H](O)[C@@H]1O)=C2
- H2O (WATER; mnx:WATER), H2O, charge 0, SMILES [H]O[H]
EC numbers: 3.2.1.51 (alpha-L-fucosidase)

The same reaction in each source database:
- SABIO-RK 12080: H2O + 4-Methylumbelliferyl-alpha-L-fucopyranoside = L-Fucose + 4-Methylumbelliferone
